Pathway: protoporphyrin-IX biosynthesis
Organism: Bacillus thuringiensis subsp. konkukian (strain 97-27)

Class: Porphyrin-containing compound metabolism

Sub-pathway: 5-aminolevulinate from L-glutamyl-tRNA(Glu)
Step 1 of 2: Glutamyl-tRNA reductase, gene hemA (BT9727_4199), UniProt Q6HD60, EC 1.2.1.70
  (S)-4-amino-5-oxopentanoate + tRNA(Glu) + NADP(+) = L-glutamyl-tRNA(Glu) + NADPH + H(+) [RHEA:12344]
  Evidence for the pathway: by sequence model
Step 2 of 2: Glutamate-1-semialdehyde 2,1-aminomutase 1, gene hemL1 (BT9727_0442), UniProt Q6HNS8, EC 5.4.3.8
  (S)-4-amino-5-oxopentanoate = 5-aminolevulinate [RHEA:14265]
  Cofactors: pyridoxal 5'-phosphate
  Location: Cytoplasm
  Evidence for the pathway: by sequence model
Step 2 of 2: Glutamate-1-semialdehyde 2,1-aminomutase 2, gene hemL2 (BT9727_4194), UniProt Q6HD65, EC 5.4.3.8
  (S)-4-amino-5-oxopentanoate = 5-aminolevulinate [RHEA:14265]
  Cofactors: pyridoxal 5'-phosphate
  Location: Cytoplasm
  Evidence for the pathway: by sequence model

Sub-pathway: coproporphyrinogen-III from 5-aminolevulinate
Step 2 of 4: Porphobilinogen deaminase, gene hemC (BT9727_4197), UniProt Q6HD62, EC 2.5.1.61
  4 porphobilinogen + H2O = hydroxymethylbilane + 4 NH4(+) [RHEA:13185]
  Cofactors: dipyrromethane
  Function: Tetrapolymerization of the monopyrrole PBG into the hydroxymethylbilane pre-uroporphyrinogen in several discrete steps.
  Evidence for the pathway: by sequence model
Step 4 of 4: Uroporphyrinogen decarboxylase, gene hemE (BT9727_0984), UniProt Q6HM98, EC 4.1.1.37
  uroporphyrinogen III + 4 H(+) = coproporphyrinogen III + 4 CO2 [RHEA:19865]
  Location: Cytoplasm
  Function: Catalyzes the decarboxylation of four acetate groups of uroporphyrinogen-III to yield coproporphyrinogen-III.
  Evidence for the pathway: by sequence model
